A compound

[Properties]
Formula: C3H9N3O3S
Exact mass: 167.0365
Mol weight: 167.19

[Reactions]
Taurine + L-Arginine <=> this compound + L-Ornithine (R01686, EC 2.1.4.1)
ATP + this compound <=> ADP + N-Phosphotaurocyamine (R03785, EC 2.7.3.4)

[Pathways]
Taurine and hypotaurine metabolism (map00430)

The compound described above: Taurocyamine
KEGG compound C01959

[Cross-references]
CAS: 543-18-0
PubChem: 5060
ChEBI: 17228
PDB-CCD: 3S5[PDBj]
J-GLOBAL: J11.554A
